The metabolic network profile
Lipidomics coupled with pathway analysis characterizes serum metabolic changes in response to potassium oxonate induced hyperuricemic rats. Fei Yang, et al. Lipids Health Dis. 2019;18:112. PMC6511199, F9
